Pathway figure: Examples of emergent amino acid metabolism shared between the Moranella endobia and Tremblaya princeps genomes
Paper: Metabolic pathways for the whole community. Niels W Hanson, et al. BMC Genomics. 2014;15(1):619. PMC4137073, Figure 3

Caption: Examples of emergent amino acid metabolism shared between the Moranella endobia and Tremblaya princeps genomes. This figure illustrates examples of emergent metabolic pathways predicted between symbiotic prokaryotes Candidatus Moranella endobia and Candidatus Tremblaya princeps. Enyzmes found in Moranella (red), Tremblaya (blue), or both taxa (purple) are highlighted in the pathway glyph diagrams, showing patterns of potentially emergent metabolism. A complete description of all amino acid pathways can be found in Additional file : Figure S3.
